Fabp6: innate immunity interactions
Curated in InnateDB. Organism: Mus musculus.

- Complex of 3 interactors (physical association; Fabp6 dna). chromatin immunoprecipitation assay, hepatoma cell line, PMID 14521963